Pathway: pentose phosphate pathway
Organism: Streptococcus pyogenes serotype M18 (strain MGAS8232)

Class: Carbohydrate degradation

Member: Transketolase, gene tkt (spyM18_1687), UniProt Q8NZX4, EC 2.2.1.1
  D-sedoheptulose 7-phosphate + D-glyceraldehyde 3-phosphate = aldehydo-D-ribose 5-phosphate + D-xylulose 5-phosphate [RHEA:10508]
  Cofactors: Mg(2+), Ca(2+), Mn(2+), Co(2+), thiamine diphosphate
  Evidence for the pathway: curator inference

Sub-pathway: D-ribose 5-phosphate from D-ribulose 5-phosphate (non-oxidative stage)
Step 1 of 1: Ribose-5-phosphate isomerase A, gene rpiA (spyM18_0950), UniProt Q8P1C5, EC 5.3.1.6
  aldehydo-D-ribose 5-phosphate = D-ribulose 5-phosphate [RHEA:14657]
  Evidence for the pathway: by sequence model

Sub-pathway: D-glyceraldehyde 3-phosphate and beta-D-fructose 6-phosphate from D-ribose 5-phosphate and D-xylulose 5-phosphate (non-oxidative stage)
Step 2 of 3: Transaldolase, gene tal (spyM18_1689), UniProt P66961, EC 2.2.1.2
  D-sedoheptulose 7-phosphate + D-glyceraldehyde 3-phosphate = D-erythrose 4-phosphate + beta-D-fructose 6-phosphate [RHEA:17053]
  Location: Cytoplasm
  Evidence for the pathway: by sequence model
